sphinganine-1-phosphate pamlmitaldehyde-lyase
KEGG reaction R02464

[Equation]
Sphinganine 1-phosphate <=> Ethanolamine phosphate + Hexadecanal

[Compounds]
  Ethanolamine phosphate (C00346, C2H8NO4P)
  Hexadecanal (C00517, C16H32O)
  Sphinganine 1-phosphate (C01120, C18H40NO5P)

[Substrate-product pairs]
  Ethanolamine phosphate / Sphinganine 1-phosphate (RC00264)
  Hexadecanal / Sphinganine 1-phosphate (RC00721)

[Pathways]
  Sphingolipid metabolism (map00600)
  Metabolic pathways (map01100)

[Enzymes]
  sphinganine-1-phosphate aldolase (EC 4.1.2.27)

[Orthologs]
  sphinganine-1-phosphate aldolase (SGPL1, DPL1, K01634): human SGPL1; budding yeast DPL1; Arabidopsis DPL1

[Cross-references]
  RHEA: 18596
